spz5
Organism: Drosophila melanogaster
Protein name: Protein spaetzle 5

Receptors in cell-cell communication lists:
1. Tl (Protein toll): listed by FlyPhoneDB, FlyPhoneDB2; Toll signaling pathway; high rank; annotation
2. Toll-6 (Toll-like receptor 6): listed by FlyPhoneDB, FlyPhoneDB2; other; high rank; annotation
3. Toll-7 (Toll-like receptor 7): listed by FlyPhoneDB, FlyPhoneDB2; Toll signaling pathway; high rank; annotation
4. kek2: listed by FlyPhoneDB, FlyPhoneDB2; other; high rank; annotation
5. kek5: listed by FlyPhoneDB, FlyPhoneDB2; other; high rank; annotation
6. kek6: listed by FlyPhoneDB, FlyPhoneDB2; other; high rank; annotation